MNXR134554: naphthalene 1,2-dioxygenase

Reaction: NADH + H(+) + 1-phenylethanol + O2 = acetophenone + NAD(+) + 2 H2O
Mass and charge balanced.
EC numbers: 1.14.12.12 (naphthalene 1,2-dioxygenase)

The same reaction in each source database:
- ModelSEED rxn03726: NADH + O2 + H+ + 1-Phenylethanol = 2 H2O + NAD + Acetophenone
